Pathway: glycogen degradation
Organism: Salmonella paratyphi B (strain ATCC BAA-1250 / SPB7)

Class: Glycan degradation

Member: Glycogen debranching enzyme, gene glgX (SPAB_04392), UniProt A9MTV3, EC 3.2.1.196
  Hydrolysis of (1->6)-alpha-D-glucosidic linkages to branches with degrees of polymerization of three or four glucose residues in limit dextrin.
  Function: Removes maltotriose and maltotetraose chains that are attached by 1,6-alpha-linkage to the limit dextrin main chain, generating a debranched limit dextrin.
  Evidence for the pathway: by sequence model
